Organism: Homo sapiens
Cofactors: 4 Zinc
EC: 1.1.1.1
Copies in the complex: 2

## Reactions catalysed
3,4-Dihydroxymandelaldehyde + NAD => NADH + 3,4-Dihydroxyphenylglycol
11-cis-Retinaldehyde + NAD => Retinal + NADH
Aldophosphamide => Alcophosphamide
2-Phenyl-1,3-propanediol monocarbamate + NAD => 3-Carbamoyl-2-phenylpropionaldehyde + NADH
4-Hydroxy-5-phenyltetrahydro-1,3-oxazin-2-one + NAD => 5-Phenyl-1,3-oxazinane-2,4-dione + NADH
Hydroxycelecoxib => Carboxycelecoxib

Enzyme or complex: Alcohol dehydrogenase 1A (ADH1A, UniProt P07327)